Organism: Homo sapiens
Source: CORUM
Purification: anti tag coimmunoprecipitation
Reference: PMID 11675391

Subunits (3):
- RBX1 (ring-box 1): E3 ubiquitin-protein ligase RBX1
- CUL1 (cullin 1): Cullin-1
- CDC34 (cell division cycle 34, ubiquitin conjugating enzyme): Ubiquitin-conjugating enzyme E2 R1

Complex: Ubiquitin E3 ligase (CDC34, CUL1, RBX1)
Ubiquitin E3 ligases covalently attach ubiquitin to a lysine residue on a target protein. Polyubiquitination marks proteins for degradation by the proteasome. The conjugation of Nedd8 to the ROC1-CUL1 complex selectively stimulates Cdc34-catalyzed Lys48-linked multiubiquitin chain assembly.
Functions: ubiquitin-dependent protein catabolic process; protein ubiquitination; proteasome-mediated ubiquitin-dependent protein catabolic process
